Chorismate biosynthesis in Vibrio cholerae serotype O1 (strain M66-2)

Class: Metabolic intermediate biosynthesis

Sub-pathway: chorismate from D-erythrose 4-phosphate and phosphoenolpyruvate
Step 3 of 7: 3-dehydroquinate dehydratase, gene aroQ (VCM66_0282), UniProt C3LQQ3, EC 4.2.1.10
  3-dehydroquinate = 3-dehydroshikimate + H2O [RHEA:21096]
  Function: Catalyzes a trans-dehydration via an enolate intermediate.
  Evidence for the pathway: by sequence model
Step 4 of 7: Shikimate dehydrogenase (NADP(+)), gene aroE (VCM66_0056), UniProt C3LPC9, EC 1.1.1.25
  shikimate + NADP(+) = 3-dehydroshikimate + NADPH + H(+) [RHEA:17737]
  Function: Involved in the biosynthesis of the chorismate, which leads to the biosynthesis of aromatic amino acids. Catalyzes the reversible NADPH linked reduction of 3-dehydroshikimate (DHSA) to yield shikimate (SA).
  Evidence for the pathway: by sequence model
Step 6 of 7: 3-phosphoshikimate 1-carboxyvinyltransferase, gene aroA (VCM66_1672), UniProt C3LN54, EC 2.5.1.19
  3-phosphoshikimate + phosphoenolpyruvate => 5-O-(1-carboxyvinyl)-3-phosphoshikimate + phosphate [RHEA:21256]
  Location: Cytoplasm
  Function: Catalyzes the transfer of the enolpyruvyl moiety of phosphoenolpyruvate (PEP) to the 5-hydroxyl of shikimate-3-phosphate (S3P) to produce enolpyruvyl shikimate-3-phosphate and inorganic phosphate.
  Evidence for the pathway: by sequence model
Step 7 of 7: Chorismate synthase, gene aroC (VCM66_2039), UniProt C3LP65, EC 4.2.3.5
  5-O-(1-carboxyvinyl)-3-phosphoshikimate = chorismate + phosphate [RHEA:21020]
  Cofactors: FMNH2
  Evidence for the pathway: by sequence model
